Text mining of the figure suggests these Homo sapiens genes: GSTO1, AS3MT, MTHFR

Caption: The methionine and folic acid cycles and the metabolic pathway of arsenic. Abbreviations: 5-CH3-THF, methyl tetrahydrofolate; 5,10-CH2-THF, methylenetetrahydrofolate; As3MT, arsenic (+3 oxidation state) methyltransferase; B2, vitamin B2 (riboflavin); B6, vitamin B6; CH3-B12, methylated vitamin B12; DHF, dihydrofolate; DMG, dimethylglycine; GSTO1, glutathione-S-transferase omega; HCy, homocysteine; SAHCy, S-adenosyl homocysteine; THF, tetrahydrofolate; Zn, zinc.
Paper: Metabolism of Low-Dose Inorganic Arsenic in a Central European Population: Influence of Sex and Genetic Polymorphisms. Anna-Lena Lindberg, et al. Environ Health Perspect. 2007 Jul;115(7):1081-1086. PMC1913583, F1
Pathway figure: The methionine and folic acid cycles and the metabolic pathway of arsenic
